Mammalian target of rapamycin (mTOR) pathway
mTOR-Related Brain Dysfunctions in Neuropsychiatric Disorders. Larisa Ryskalin, et al. Int J Mol Sci. 2018 Aug;19(8):2226. PMC6121884, Figure 1

The mammalian target of rapamycin (mTOR) pathway. The cartoon summarizes the main up- and down-stream components of the mTOR pathway. Growth factors, glucose, and amino acids activate mTOR, which in turn promotes protein synthesis, lipid metabolism, and mitochondrial biogenesis, while autophagy is under the negative control mTOR. GPCRs—G-protein coupled receptors. TSC—tuberous sclerosis complex; TSC1—hamartin; TSC2—tuberin; RTKs—receptor tyrosine kinase receptors; Akt—protein kinase B; PTEN—Phosphatase and Tensin Homolog; BDNF—Brain-derived neurotrophic factor; IGF—insulin-like growth factor; NGF—nerve growth factor.

Possible Homo sapiens genes, matched automatically to the figure's text: IRS1, PTEN, TSC2, TSC1, MTOR, ULK1, ATG13
